5-Sulfosalicylate (cpd14918) in ModelSEED biochemistry

formula C7H4O6S, charge -2, mass 216.0; SMILES O=C([O-])c1cc(S(=O)(=O)[O-])ccc1O; InChIKey YCPXWRQRBFJBPZ-UHFFFAOYSA-L

Synonyms: Sulfosalicylic acid

KEGG C16199; MetaCyc CPD-18306

Formed in:
- H2O + (Z)-4-(2-Hydroxy-5-sulfonatophenyl)-2-oxo-3-butenoate => Pyruvate + 5-Sulfosalicylate (rxn07499)
- 2 H2O + (Z)-4-(2-Hydroxy-5-sulfonatophenyl)-2-oxo-3-butenoate => Pyruvate + 3 H+ + 5-Sulfosalicylate (rxn15698)
Consumed in:
- O2 + 4 H+ + 2 5-Sulfosalicylate => 2 Sulfite + 2 Gentisate (rxn07500)
- O2 + H+ + 5-Sulfosalicylate => Sulfate + Gentisate (rxn39850)